Reaction: Extracellular lipopolysaccharide group O:66 with a short O antigen polysaccharide [side 1] = Extracellular lipopolysaccharide group O:66 with a short O antigen polysaccharide [side 2]
Mass and charge balanced. Transport between compartments.
Compounds:
- Extracellular lipopolysaccharide group O:66 with a short O antigen polysaccharide (MNXM1092191; biggM:LPS66_ST)

The same reaction in each source database:
- BiGG: Extracellular lipopolysaccharide group O:66 with a short O antigen polysaccharide [model boundary] = Extracellular lipopolysaccharide group O:66 with a short O antigen polysaccharide [extracellular]
- BiGG: Extracellular lipopolysaccharide group O:66 with a short O antigen polysaccharide [extracellular] = Extracellular lipopolysaccharide group O:66 with a short O antigen polysaccharide [periplasm]

Names: Lipopolysaccharide with a short O-antigenconsisting of 15 repeat unitsgroup O:66 export; Lipopolysaccharide with a short O-antigen consisting of 15 repeat units group O:66 lpt translocase via ATP binding cassette

Source identifiers: BiGG EX_LPS66_ST_e, BiGG LPS66TST
MetaNetX MNXR156571
